LPS core biosynthesis in Bordetella bronchiseptica (strain ATCC BAA-588 / NCTC 13252 / RB50) (Alcaligenes bronchisepticus)

Class: Bacterial outer membrane biogenesis

Member: D-glycero-beta-D-manno-heptose-1,7-bisphosphate 7-phosphatase, gene BB4091, UniProt Q7WG29, EC 3.1.3.82
  D-glycero-beta-D-manno-heptose 1,7-bisphosphate + H2O = D-glycero-beta-D-manno-heptose 1-phosphate + phosphate [RHEA:28518] PMID:20050615
  Cofactors: Mg(2+), Zn(2+)
  Location: Cytoplasm
  Function: Converts the D-glycero-beta-D-manno-heptose 1,7-bisphosphate (beta-HBP) intermediate into D-glycero-beta-D-manno-heptose 1-phosphate by removing the phosphate group at the C-7 position.
  Evidence for the pathway: experimental (PMID:20050615)
Member: D-beta-D-heptose 1-phosphate adenylyltransferase, gene BB4463, UniProt Q7WF17, EC 2.7.7.70
  D-glycero-beta-D-manno-heptose 1-phosphate + ATP + H(+) = ADP-D-glycero-beta-D-manno-heptose + diphosphate [RHEA:27465] PMID:20050615
  Evidence for the pathway: experimental (PMID:20050615)
Member: ADP-L-glycero-D-manno-heptose-6-epimerase, gene hldD (BB3462), UniProt Q7WGU9, EC 5.1.3.20
  ADP-D-glycero-beta-D-manno-heptose = ADP-L-glycero-beta-D-manno-heptose [RHEA:17577]
  Cofactors: NADP(+)
Member: D-beta-D-heptose 7-phosphate kinase, gene rfaE (BB3463), UniProt Q7WGU8, EC 2.7.1.167
  D-glycero-beta-D-manno-heptose 7-phosphate + ATP = D-glycero-beta-D-manno-heptose 1,7-bisphosphate + ADP + H(+) [RHEA:27473] PMID:20050615
  Evidence for the pathway: experimental (PMID:20050615)
